A compound

Properties
- Formula: CH4O2S
- Exact mass: 79.9932
- Mol weight: 80.1063

Reactions
- Dimethyl sulfone + Reduced FMN + Oxygen <=> this compound + Formaldehyde + FMN + H2O (R11457, EC 1.14.14.35)

Name of this compound: Methanesulfinic acid
KEGG compound C21398
Also called: Methanesulfinate

Cross-references
- PubChem: 328082941
